# 3'-dehydrosucrose 3'-dehydroglucohydrolase
KEGG reaction R13128

Equation
3-Ketosucrose + H2O <=> 3-Dehydro-D-glucopyranose + D-Fructose

Compounds
  H2O (C00001, H2O)
  D-Fructose (C00095, C6H12O6)
  3-Ketosucrose (C05731, C12H20O11)
  3-Dehydro-D-glucopyranose (C22635, C6H10O6)

Substrate-product pairs
  D-Fructose / 3-Ketosucrose (RC00028)
  3-Ketosucrose / 3-Dehydro-D-glucopyranose (RC00077)

Enzymes
  alpha-3'-ketoglucosidase (EC 3.2.1.218)

Cross-references
  RHEA: 78718
